A KEGG ortholog group

[Functional classification]
- KEGG Orthology (KO) > Not Included in Pathway or Brite > Unclassified: signaling and cellular processes > Signaling proteins

The ortholog described above: testis-expressed protein 101
KEGG ortholog K25372
Symbol: TEX101

[Genes in model organisms]
- Homo sapiens (human): TEX101
- Mus musculus (house mouse): Tex101
- Rattus norvegicus (rat): Tex101

[References]
- Teng X et al. A novel spermatogenesis-specific uPAR gene expressed in human and mouse testis. Biochem Biophys Res Commun 342:1223-7 (2006) PMID:16516155
